Systematically Studying Kinase Inhibitor Induced Signaling Network Signatures by Integrating Both Therapeutic and Side Effects
Systematically Studying Kinase Inhibitor Induced Signaling Network Signatures by Integrating Both Therapeutic and Side Effects. Hongwei Shao, et al. PLoS One. 2013;8(12):e80832. PMC3855094, F13

. Cue signal response data-related pathway for primary human hepatocytes.

Text mining of the figure suggests these Homo sapiens genes: TGFA, INS, HGF, IRS1
